ganglioside GD2 (cpd41109) in ModelSEED biochemistry

formula C46H72N4O34R2, charge -2; SMILES *C(=O)N[C@@H](CO[C@@H]1O[C@H](CO)[C@@H](O[C@@H]2O[C@H](CO)[C@H](O[C@@H]3O[C@H](CO)[C@H](O)[C@H](O)[C@H]3NC(C)=O)[C@H](O[C@]3(C(=O)[O-])C[C@H](O)[C@@H](NC(C)=O)[C@H]([C@H](O)[C@@H](CO)O[C@]4(C(=O)[O-])C[C@H](O)[C@@H](NC(C)=O)[C@H]([C@H](O)[C@H](O)CO)O4)O3)[C@H]2O)[C@H](O)[C@H]1O)[C@@H](*)O

ChEBI 79220

Formed in:
- UDP-GalNAc + ganglioside GD3 <=> UDP + H+ + ganglioside GD2 (rxn51693)
Consumed in:
- UDP-D-galactopyranose + ganglioside GD2 <=> UDP + H+ + ganglioside GD1b (rxn52584)